# CDH8
Organism: Homo sapiens
Identifier: P55286
Protein name: Cadherin-8

Regulation collected from pathway and interaction resources:
AR (Androgen receptor) regulates transcription of CDH8 [HTRIdb; PMID 20610535]
E2F4 (Transcription factor E2F4) regulates transcription of CDH8 [HTRIdb; PMID 17531812]

Intercellular roles and location: adhesion, cell adhesion, cell surface, ecm, extracellular, plasma membrane, plasma membrane transmembrane, transmembrane, transmembrane predicted